Relations of Homo sapiens PGP in HumanCyc, through Pathway Commons
Pathway Commons derived these pairs by rule from the database's reactions. Any PMIDs belong to those reactions, and may not test the pair.

PGP catalyses a step that precedes the step catalysed by GRHPR [PMID 16756993]; HAO1; HAO2.
PGP controls consumption of 2-phosphonatoglycolate(3-).
PGP controls production of glycolate.